Pathway figure: Polydatin retards the progression of osteoarthritis by maintaining bone metabolicbalance and inhibiting macrophage polarization
Paper: Polydatin retards the progression of osteoarthritis by maintaining bone metabolicbalance and inhibiting macrophage polarization. Qi Sun, et al. Front Bioeng Biotechnol. 2024;12(NA). PMC11747576, F8
Candidate Homo sapiens genes, from OCR of the figure and alias matching: IL6, TNF, NOS2, ISYNA1, NFKB1, ASPRV1

Caption: The schematic illustration for PD ameliorates inflammation response via NF-κB/ROS pathway in ACLT-induced mice osteoarthritis model
